cGMP-gated cation channel alpha-1 (gene CNGA1, UniProt Q00194, BMDBP02679)

Organism: Bos taurus
Type: enzyme
General function: Translation, ribosomal structure and biogenesis
Specific function: Visual signal transduction is mediated by a G-protein coupled cascade using cGMP as second messenger. This protein can be activated by cGMP which leads to an opening of the cation channel and thereby causing a depolarization of rod photoreceptors.

Associated metabolites
Cyclic GMP